MNXR100515: H5 mannosyltransferase, endoplasmic reticulum

Reaction: (mannosyl),(phosphoethanolaminyl)-mannosyl-glucosylaminyl-acylphosphatidylinositol (B) (MNXM163626) + Dolichol phosphate (MNXM51499) = Phosphoethanolaminyl-mannosyl-glucosylaminyl-acylphosphatidylinositol (H5) (MNXM165075) + Dolichyl phosphate D mannose (MNXM733603)
Not balanced or not checked.

The same reaction in each source database:
- BiGG H5MTer (H5 mannosyltransferase, endoplasmic reticulum): Dolichol phosphate C15H27O4P + H+ + (mannosyl),(phosphoethanolaminyl)-mannosyl-glucosylaminyl-acylphosphatidylinositol (B) = Dolichyl phosphate D mannose C21H38O9P + Phosphoethanolaminyl-mannosyl-glucosylaminyl-acylphosphatidylinositol (H5)
